Tetraphenylphosphonium (cpd08030) in ModelSEED biochemistry

formula C24H20P, charge 1, mass 341.0; SMILES c1ccc([P+](c2ccccc2)(c2ccccc2)c2ccccc2)cc1; InChIKey USFPINLPPFWTJW-UHFFFAOYSA-N

Synonyms: TPP+

KEGG C11152; MetaCyc CPD-20890

Formed in:
- Na+ [outside] + Tetraphenylphosphonium [inside] <=> Na+ [inside] + Tetraphenylphosphonium [outside] (rxn44031)